One subsystem of Bordbar2011_TissueSpecific-Adipocyte_MetabolicNetwork (BioModels MODEL1111070000), a genome-scale metabolic model of Homo sapiens: 2 reactions and 4 genes.

1. acetyl-CoA C-acetyltransferase, EC 2.3.1.9
   2 Acetyl-CoA <=> Acetoacetyl-CoA + CoA  (cytoplasm)
   Genes: NM_005891.1

2. acetyl-CoA C-acetyltransferase, mitochondrial
   2 Acetyl-CoA <=> Acetoacetyl-CoA + CoA  (mitochondrion)
   Genes: NM_000019.2 or (NM_000182.3 and NM_000183.1)

Genes: NM_005891.1, NM_000019.2, NM_000182.3, NM_000183.1

Subsystem: Tryptophan metabolism